Slco3a1 (MGI:MGI:1351867)
Organism: Mus musculus
Type: Gene Ontology causal activity model

Annotated activities:
- Slco3a1 acts causally upstream of or within transmembrane transport [GO_REF:0000008]
- Slco3a1 acts causally upstream of or within oligopeptide transport [GO_REF:0000008]
- Slco3a1 has oligopeptide transmembrane transporter activity [GO_REF:0000008]
- Slco3a1 has transmembrane transporter activity [GO_REF:0000008]
Other statements:
- Slco3a1 (located in apical plasma membrane) [GO_REF:0000008]
- Slco3a1 (located in basal plasma membrane) [GO_REF:0000008]
- Slco3a1 (located in cell surface) [GO_REF:0000008]
- Slco3a1 (located in plasma membrane) [GO_REF:0000008]